AMP biosynthesis via salvage pathway in Bacillus mycoides (strain KBAB4) (Bacillus weihenstephanensis)

Class: Purine metabolism

Sub-pathway: AMP from ADP
Step 1 of 1: Adenylate kinase, gene adk (BcerKBAB4_0126), UniProt A9VP98, EC 2.7.4.3
  AMP + ATP = 2 ADP [RHEA:12973]
  Location: Cytoplasm
  Evidence for the pathway: by sequence model

Sub-pathway: AMP from adenine
Step 1 of 1: Adenine phosphoribosyltransferase, gene apt (BcerKBAB4_4255), UniProt A9VIN4, EC 2.4.2.7
  AMP + diphosphate = 5-phospho-alpha-D-ribose 1-diphosphate + adenine [RHEA:16609]
  Location: Cytoplasm
  Evidence for the pathway: by sequence model
